alpha-latrotoxin
Bos taurus, Comparative Toxicogenomics Database, MeSH C020763

Alpha-latrotoxin binds to protein:
- NRXN1 (PMID 7592578)

Interactions in context:
- Calcium promotes the reaction [alpha-latrotoxin binds to NRXN1 protein] (PMID 7592578)
- Egtazic Acid inhibits the reaction [Calcium promotes the reaction [alpha-latrotoxin binds to NRXN1 protein]] (PMID 7592578)
